A human signalling or metabolic network element (an asterisk marks a variant)

[Definition]
US28 -> GNAQ

[Steps]
Step 1: US28 activates GNAQ.

[Perturbants]
* K22781 (US28)  US28; HCMV envelope protein US28

[Genes]
* GNAQ; G protein subunit alpha q (GeneID 2776)

This network is HCMV US28 to GNAQ-PLCB/G-calcineurin signaling pathway.
KEGG network element N00402, Homo sapiens
Type: Pathogen

[Network maps]
* Chemokine signaling (nt06533)
* Human cytomegalovirus (HCMV) (nt06167)

[Pathways]
* Human cytomegalovirus infection (hsa05163)

[Diseases]
* Cytomegalovirus infection (H00368)

[References]
* Zhang J et al. Hijacking GPCRs by viral pathogens and tumor. Biochem Pharmacol 114:69-81 (2016) doi:10.1016/j.bcp.2016.03.021
* Zhang J et al. Herpesviral G protein-coupled receptors activate NFAT to induce tumor formation via inhibiting the SERCA calcium ATPase. PLoS Pathog 11:e1004768 (2015) doi:10.1371/journal.ppat.1004768
* Lee S et al. US28, a Virally-Encoded GPCR as an Antiviral Target for Human Cytomegalovirus Infection. Biomol Ther (Seoul) 25:69-79 (2017) doi:10.4062/biomolther.2016.208
